# MutSbeta complex

Organism: Homo sapiens
Source: CORUM
Cell line: HL60, HeLa and K562 cells
Purification: electrophoretic mobility shift assay
Reference: PMID 10403381

Subunits (2):
- MSH2 (mutS homolog 2): DNA mismatch repair protein Msh2
- MSH3 (mutS homolog 3): DNA mismatch repair protein Msh3

Synonyms: MSH2-MSH3 complex
Functions: nucleus; DNA repair; mismatch repair; DNA damage response
